pyrimidine deoxyribonucleotides de novo biosynthesis II

Organisms with evidence: Escherichia coli str. K-12 substr. MG1655, Rickettsia prowazekii str. Madrid E, Campylobacter jejuni subsp. jejuni NCTC 11168 = ATCC 700819, Arabidopsis thaliana, Homo sapiens, Lathyrus oleraceus, Mycobacterium tuberculosis H37Rv, Glycine max, Methanocaldococcus jannaschii, Saccharomyces cerevisiae, Halobacterium salinarum
Source: MetaCyc

Identifier: PWY-7187
Pathway class: Pyrimidine Deoxyribonucleotide De Novo Biosynthesis
Part of: superpathway of pyrimidine deoxyribonucleotides de novo biosynthesis (E. coli)
Linked pathways: dCTP -> pyrimidine deoxyribonucleotides de novo biosynthesis I
Expected taxonomic range: Archaea; Bacteria
Key reactions: CTP reductase; dCTP deaminase

Reactions in order:
1. formate + CTP + H+ => dCTP + CO2 + H2O (EC 1.1.98.6; RXN0-723)
   enzyme: CTP reductase [Escherichia coli], encoded by nrdD (b4238); activated by Zn2+, ATP; inhibited by dATP; located in cytosol
2. H+ + H2O + dCTP => ammonium + dUTP (EC 3.5.4.13; DCTP-DEAM-RXN)
   enzyme: dCTP deaminase [Rickettsia prowazekii], encoded by dcd (RP069)
   enzyme: dCTP deaminase [Escherichia coli], encoded by dcd (b2065); inhibited by dTTP, phosphate (competitive); located in cytosol
3. formate + UTP + H+ => dUTP + CO2 + H2O (EC 1.1.98.6; RXN0-724)
   enzyme: UTP reductase [Escherichia coli], encoded by nrdD (b4238); activated by ATP; inhibited by dATP; located in cytosol
4. dUTP + H2O => H+ + dUMP + diphosphate (EC 3.6.1.23, 3.6.1.9; DUTP-PYROP-RXN)
   enzyme: dUTP diphosphatase [Campylobacter jejuni], encoded by dut (Q0P8G4); cofactors: Mg2+; inhibited by 2'-deoxyuridine 5'-α,β-imido-diphosphate, dUMP
   enzyme: dUTP diphosphatase [Arabidopsis thaliana], encoded by DUT (At3g46940); cofactors: Mg2+
   enzyme: dUTP diphosphatase [Escherichia coli], encoded by dut (b3640); cofactors: Mg2+; inhibited by EGTA, dUDP (competitive), o-phenanthroline, EDTA, 2'-deoxyuridine 5'-α,β-imido-diphosphate (competitive); located in cytosol
   enzyme: dUTP pyrophosphohydrolase [Escherichia coli], encoded by nudI (b2251); located in cytosol
   enzyme: deoxyuridine 5'-triphosphate nucleotidohydrolase [Homo sapiens], encoded by DUT (P33316); cofactors: Mg2+; located in mitochondrion, nucleus
   follows step 2
5. a 5,10-methylenetetrahydrofolate + dUMP => dTMP + a 7,8-dihydrofolate (EC 2.1.1.45; THYMIDYLATESYN-RXN)
   enzyme: thymidylate synthase [Escherichia coli], encoded by thyA (b2827); cofactors: Mg2+; activated by 2-mercaptoethanol; inhibited by a 5,10-methylenetetrahydrofolate (competitive); located in cytosol
   enzyme: 5,10-methylenetetrahydrofolate:dUMP C-methyltransferase [Pisum sativum], encoded by dhfrts1 (Q8L6F0)
   enzyme: dTMP synthase [Mycobacterium tuberculosis], encoded by thyA (Rv2764c); inhibited by 1843U89, F-dUMP
   enzyme: thymidylate synthase [Glycine max], encoded by DHFR-TS (P51820)
   enzyme: thymidylate synthase [Methanocaldococcus jannaschii], encoded by MJ0757
   enzyme: thymidylate synthase [Homo sapiens], encoded by TYMS (OK/SW-cl.29)
6. ATP + dTMP => ADP + dTDP (EC 2.7.4.12, 2.7.4.13, 2.7.4.9; DTMPKI-RXN)
   enzyme: dTMP kinase [Escherichia coli], encoded by tmk (b1098); cofactors: Mg2+; inhibited by ammonium, 5-iodo-2'-dUMP (competitive), dCTP, ATP, dTTP, K+, dUMP (competitive), Na+; located in cytosol
   enzyme: thymidylate kinase [Homo sapiens], encoded by DTYMK (P23919)
   enzyme: thymidylate kinase [Saccharomyces cerevisiae], encoded by CDC8 (YJR057W)
   enzyme: thymidylate kinase [Arabidopsis thaliana], encoded by TMPK (At5g59440); located in cytosol, mitochondrial lumen
   enzyme: dTMP kinase [Mycobacterium tuberculosis], encoded by tmk (Rv3247c); cofactors: Mg2+; inhibited by 3'-azido-3'-deoxythymidine 5'-phosphate (competitive)
7. ATP + dTDP => ADP + dTTP (EC 2.7.4.6; DTDPKIN-RXN)
   enzyme: dTDP kinase [Escherichia coli], encoded by adk (b0474), ndk (b2518); located in cytosol
   enzyme: dTDP kinase [Homo sapiens], encoded by NME1 (P15531) + NME2 (P22392)
   enzyme: dTDP kinase [Halobacterium salinarum], encoded by ndk (VNG_1160G); cofactors: Mg2+
   enzyme: dTDP kinase [Arabidopsis thaliana], encoded by NDPK1 (At4g09320)
   enzyme: dTDP kinase [Saccharomyces cerevisiae], encoded by YNK1 (YKL067W)

Genes (20): nrdD, dcd, dut, DUT, nudI, thyA, dhfrts1, DHFR-TS, MJ0757, TYMS, tmk, DTYMK, CDC8, TMPK, adk, NME1, NME2, ndk, NDPK1, YNK1
